Relations of Homo sapiens FUT1 in Comparative Toxicogenomics Database, through Pathway Commons
This database curates links between chemicals and genes. Its gene-to-gene pairs are inferred by rule, often only because both genes are linked to the same chemical, so the cited papers may not show a direct effect.

FUT1 has its expression controlled by PPARA [PMID 19710929].
FUT1 is affected by Licochalcone B [PMID 33647349]; N-methyl-4-phenylpyridinium [PMID 24810058, 28801915]; aflatoxin B1 [PMID 27153756, 28458013, 30157460]; all-trans-retinoic acid [PMID 23724009]; antimycin A [PMID 33512557]; benzo[a]pyrene [PMID 27901495]; butanal [PMID 26079696]; cadmium atom [PMID 31738976]; copper(II) sulfate [PMID 19549813]; cyclosporin A [PMID 22147139, 25562108]; deoxynivalenol [PMID 26763390]; hydrogen peroxide [PMID 20044591]; hydroquinone [PMID 29221148]; leflunomide [PMID 28988120]; menadione [PMID 20044591]; methylmercury chloride [PMID 28001369]; phenobarbital [PMID 19084549]; pirinixic acid [PMID 19710929]; prothioconazole [PMID 35048155]; pterostilbene [PMID 22450950]; rifampicin [PMID 24552687]; silicon dioxide [PMID 25895662]; sunitinib [PMID 31533062]; testosterone undecanoate [PMID 19074003]; thimerosal [PMID 27188386].
FUT1 is affected by tris(2-butoxyethyl) phosphate [PMID 29024780]; urethane [PMID 28818685]; valproic acid [PMID 24489787, 29154799].